Mir431 (MGI:MGI:3619403)
GO-CAM causal activity model. Organism: Mus musculus.

Annotated activities:
- Mir431 acts causally upstream of or within cellular response to lipopolysaccharide [direct assay: PMID 21247879]
- Mir431 acts causally upstream of or within cellular response to leukemia inhibitory factor [expression pattern: PMID 20439489]